Compound: Dibenzofuran
KEGG compound C07729
Also called: Diphenylene oxide

## Properties
Formula: C12H8O
Exact mass: 168.0575
Mol weight: 168.19

## Reactions
Dibenzofuran + Oxygen + NADH + H+ <=> 2,2',3-Trihydroxybiphenyl + NAD+ (R05434, EC 1.14.12.-)

## Pathways
Dioxin degradation (map00621)
Metabolic pathways (map01100)
Microbial metabolism in diverse environments (map01120)
Degradation of aromatic compounds (map01220)

## Cross-references
CAS: 132-64-9
PubChem: 9931
ChEBI: 28145
PDB-CCD: 1IT[PDBj]
J-GLOBAL: J2.522D
